# ALAS2
Organism: Homo sapiens

Complexes listed under this subunit:
ALAS2 x2 [PDB; PDB:5qr4, PDB:5qr9, PDB:5qr7, PDB:5qre, PDB:5qrb, PDB:5qr8, PDB:5qqw, PDB:5qr0]